Participants:
- N-methyltyramine [N-methyltyraminium]: CHEBI:58155; formula C9H14NO, charge 1; SMILES C[NH2+]CCc1ccc(O)cc1
- S-adenosyl-L-methionine [S-adenosyl-L-methionine zwitterion]: CHEBI:59789; formula C15H23N6O5S, charge 1; SMILES C[S+](CC[C@H]([NH3+])C(=O)[O-])C[C@H]1O[C@@H](n2cnc3c(N)ncnc32)[C@H](O)[C@@H]1O
- hordenine [N,N-dimethyltyraminium]: CHEBI:231770; formula C10H16NO, charge 1; SMILES C[NH+](C)CCc1ccc(O)cc1
- S-adenosyl-L-homocysteine [S-adenosyl-L-homocysteine zwitterion]: CHEBI:57856; formula C14H20N6O5S, charge 0; SMILES Nc1ncnc2c1ncn2[C@@H]1O[C@H](CSCC[C@H]([NH3+])C(=O)[O-])[C@@H](O)[C@H]1O
- H(+) [hydron]: CHEBI:15378; formula H, charge 1; SMILES [H+]
Reaction SMILES (left to right): C[NH2+]CCC1=CC=C(O)C=C1.C[S+](CC[C@H]([NH3+])C(=O)[O-])C[C@H]1O[C@@H](N2C=NC3=C2N=CN=C3N)[C@H](O)[C@@H]1O>>C[NH+](C)CCC1=CC=C(O)C=C1.NC1=NC=NC2=C1N=CN2[C@@H]1O[C@H](CSCC[C@H]([NH3+])C(=O)[O-])[C@@H](O)[C@H]1O.[H+]
Status: approved, chemically balanced.

Enzymes curated in Swiss-Prot (1 proteins, 1 organisms):
- Lophophora williamsii (Peyote) (Echinocactus williamsii): NMT1, Tyramine N-methyltransferase 1 (A0AA51VIL7; physiological direction left-to-right; experimental; PMID:38835170)

Literature: PMID:38835170

These participants make up RHEA:80991: N-methyltyramine + S-adenosyl-L-methionine = hordenine + S-adenosyl-L-homocysteine + H(+)
Cross-references: KEGG R03943
